Curated chemical-gene interactions, Comparative Toxicogenomics Database
Organism: Rattus norvegicus

The compound metabolite binds to protein:
- Eno1, Tpi1 (PMID 30848893)

The compound results in increased activity of protein:
- Eno1 (PMID 30848893)

The compound results in decreased activity of protein:
- Tpi1 (PMID 30848893)

Effects on cell and tissue processes:
- the compound results in decreased 2-oxoglutarate metabolic process, in Serum (PMID 30848893)
- the compound results in decreased aerobic respiration, in Hepatocytes, Cells, Cultured (PMID 30848893)
- the compound affects arachidonic acid metabolic process, in Serum (PMID 30848893)
- the compound results in decreased asparagine biosynthetic process, in Serum (PMID 30848893)
- the compound results in decreased ATP biosynthetic process, in Hepatocytes, Cells, Cultured (PMID 30848893)
- the compound affects butyrate metabolic process, in Serum (PMID 30848893)
- the compound results in decreased cell growth, in Hepatocytes, Cells, Cultured (PMID 30848893)
- the compound affects fumarate metabolic process, in Serum (PMID 30848893)
- the compound results in increased glycolytic process, in Hepatocytes, Cells, Cultured (PMID 30848893)
- the compound results in increased lactate biosynthetic process, in Hepatocytes, Cells, Cultured (PMID 30848893)
- the compound affects lauric acid metabolic process, in Serum (PMID 30848893)
- the compound results in increased lipid biosynthetic process, in Liver, Hepatocytes (PMID 30848893)
- the compound results in increased long-chain fatty acid biosynthetic process, in Serum (PMID 30848893)
- [the compound results in increased long-chain fatty acid biosynthetic process] which results in increased abundance of Myristic Acid, in Serum (PMID 30848893)
- the compound results in decreased lysine biosynthetic process, in Serum (PMID 30848893)
- the compound results in decreased methionine biosynthetic process, in Serum (PMID 30848893)
- the compound results in increased methylglyoxal biosynthetic process, in Liver, Hepatocytes (PMID 30848893)
- the compound results in increased potassium ion export across plasma membrane, in Hepatocytes, Cells, Cultured (PMID 30848893)
- the compound results in increased pyruvate biosynthetic process, in Hepatocytes, Cells, Cultured (PMID 30848893)
- the compound results in increased reactive oxygen species biosynthetic process, in Hepatocytes, Cells, Cultured (PMID 30848893)
- the compound affects regulation of mitochondrial membrane potential, in Hepatocytes, Cells, Cultured (PMID 30848893)
- the compound results in increased sodium ion import across plasma membrane, in Hepatocytes, Cells, Cultured (PMID 30848893)
- the compound results in increased superoxide dismutase activity, in Hepatocytes, Cells, Cultured (PMID 30848893)
- the compound results in decreased threonine biosynthetic process, in Serum (PMID 30848893)

Compound: toosendanin (MeSH C036454)
